Caption: Schematic representation of apoptosis induced by TRAIL. Binding of TRAIL to its agonistic receptors (DR4 and/or DR5) leads to their oligomerization (1), and the subsequent recruitment of the cytosolic adapter protein FADD through DD homotypic interactions (2). FADD, in turn, enables recruitment of the initial pro-caspase-8/-10 through DED interactions leading to the formation of the so-called DISC (death-inducing signaling complex (3)). Within the DISC, chains of caspase-8/-10 are assembled (4), allowing self-processing of caspase-8/10 and release of their active fragments to the cytosol (5), where they activate, by proteolytic cleavage, effector caspases (6) to execute the apoptotic program (7). Amplification of the signal through the intrinsic pathway is sometimes required when caspase-8 is not sufficiently activated. In this scenario activation of mitochondria is induced by caspase-8/-10 through cleavage of the BH3-only Bcl-2 family protein Bid (8), whose truncated version (tBid) is able to translocate to mitochondria and induce a change of their outer membrane permeability, through Bak and Bax interactions (9), allowing cytochome c release, activation of caspase-9, another initiator caspase able to activate the executioner caspase-3/-7 (10).
Paper: Marine Drugs Regulating Apoptosis Induced by Tumor Necrosis Factor-Related Apoptosis-Inducing Ligand (TRAIL). Mohammed I. Y. Elmallah, et al. Mar Drugs. 2015 Nov;13(11):6884-6909. PMC4663558, F1
Pathway figure: Apoptosis induced by TRAIL
